Curated chemical-gene interactions, Comparative Toxicogenomics Database
Organism: Homo sapiens

The compound results in decreased phosphorylation of protein:
- SRC (PMID 32197950)

Interactions in context:
- the compound inhibits the reaction [sodium arsenite results in increased activity of CYP19A1 protein] (PMID 32197950)
- the compound inhibits the reaction [[sodium arsenite results in increased activity of CYP19A1 protein] which results in increased abundance of Estradiol] (PMID 32197950)
- [the compound results in decreased activity of SRC protein] promotes the reaction [manganese chloride affects the localization of and affects the activity of [ITGB3 protein binds to ITGAV protein]] (PMID 15213856)
- the compound inhibits the reaction [sodium arsenite results in increased phosphorylation of SRC protein] (PMID 32197950)

Effects on cell and tissue processes:
- the compound inhibits the reaction [Tetrachlorodibenzodioxin results in decreased apoptotic process], in Mammary Glands, Human, Cell Line, Tumor (PMID 16213648)
- the compound inhibits the reaction [sodium arsenite results in increased positive regulation of cell population proliferation], in Mammary Glands, Human, Cell Line, Tumor (PMID 32197950)

Compound: CGP 77675 (MeSH C119957)
